Relations of Homo sapiens MAFA in Comparative Toxicogenomics Database, through Pathway Commons
Gene-to-gene relations here were derived automatically, often by joining two papers through a shared chemical. They need not mean that one gene acts on the other.

MAFA has its expression controlled by MAFA-AS1 [PMID 33656867].
MAFA has its state changed by AGL [PMID 24700805]; AHR [PMID 8738555]; DEK [PMID 28558019]; ERCC6 [PMID 16505238, 25440059]; ESR1 [PMID 31520823]; FAM66C [PMID 34418280]; FGF21 [PMID 15902306]; G3BP1 [PMID 35945655]; HNF1B [PMID 32623698]; IGF1 [PMID 29330302]; INS [PMID 3511099, 7956951, 8725009, 8895337, 9589670, 11162573 and 19 more]; KCND2 [PMID 34418280]; LPL [PMID 20628023]; MIR23B [PMID 34418280]; NAT2; NR0B2 [PMID 22062806]; NR1I2 [PMID 24204015, 26616219]; NUPR1 [PMID 16822955]; PKM [PMID 22574221]; PON2 [PMID 16185677]; PPARA [PMID 20404010]; PPARG [PMID 32623698]; RBP4 [PMID 31228551]; RETN [PMID 14671216]; RNASEL [PMID 24651439].
MAFA has its state changed by SGK2 [PMID 24204015]; SLC2A1 [PMID 21265952, 23615963]; SLC5A1 [PMID 23927891]; TNF [PMID 7956951, 20943792]; YWHAZ [PMID 35945655].
MAFA is affected by 3-aminobenzamide [PMID 16505238]; 4,4'-sulfonyldiphenol [PMID 35457000]; Glucose; Licochalcone B [PMID 33647349]; Monobutylphthalate [PMID 38048874]; N(alpha)-methyl-L-tryptophan [PMID 31054353]; Resveratrol [PMID 23557933]; S-(1,2-dichlorovinyl)-L-cysteine [PMID 35811015]; arsenite(3-) [PMID 23974009]; benzo[a]pyrene [PMID 27901495]; birabresib [PMID 35486664]; bisphenol A [PMID 31601247]; cadmium atom [PMID 24376830]; cisplatin [PMID 27392435]; harmine [PMID 25751815]; lipopolysaccharide [PMID 35811015]; methylisothiazolinone [PMID 31629900]; mono(2-ethylhexyl) phthalate [PMID 38048874]; nicotinamide [PMID 16505238]; tributylstannane [PMID 35563431]; urethane [PMID 28818685]; valproic acid [PMID 29154799].
MAFA is in a complex with INS.